MNXR192584: mannose-6-phosphate:phosphate antiport

Reaction: alpha-D-mannose 6-phosphate (MNXM1364108) [side 1] + phosphate (MNXM9) [side 2] = alpha-D-mannose 6-phosphate (MNXM1364108) [side 2] + phosphate (MNXM9) [side 1]
Mass and charge balanced. Transport between compartments.
Compounds:
- alpha-D-mannose 6-phosphate (MNXM1364108; chebi:60332), C6H11O9P, charge -2, SMILES O=P([O-])([O-])OC[C@H]1O[C@H](O)[C@@H](O)[C@@H](O)[C@@H]1O
- phosphate (MNXM9; chebi:43474), HO4P, charge -2, SMILES [H]OP(=O)([O-])[O-]

The same reaction in each source database:
- MetaCyc TRANS-RXN0-502 (mannose-6-phosphate:phosphate antiport): D-mannopyranose 6-phosphate [outside] + phosphate [inside] <=> phosphate [outside] + D-mannopyranose 6-phosphate [inside]
- ModelSEED rxn29232 (transport of mannose-6-phosphate; TRANS-RXN0-502.cp; mannose-6-phosphate:phosphate antiport): Phosphate [outside] + D-mannose-6-phosphate [inside] = Phosphate [inside] + D-mannose-6-phosphate [outside]
